1-16:0-2-18:2-phosphatidate (cpd25122) in ModelSEED biochemistry

formula C37H67O8P, charge -2, mass 672.0; SMILES CCCCC/C=C\C/C=C\CCCCCCCC(=O)O[C@H](COC(=O)CCCCCCCCCCCCCCC)COP(=O)([O-])[O-]; InChIKey YQMUIZXKIKXZHD-UMKNCJEQSA-L

Synonyms: (2R)-2-[(9Z,12Z)-octadeca-9,12-dienoyloxy]-3-(hexadecanoyloxy)propyl phosphate; 1-16:0-2-18:2-phosphatidic acid; 1-hexadecanoyl-2-(9Z,12Z-octadecadienoyl)-sn-glycero 3-phosphate; 1-hexadecanoyl-2-(9Z,12Z-octadecadienoyl)-sn-glycero-3-phosphate; 1-palmitoyl-2-linoleoyl-sn-glycero-3-phosphate(2-); 16:0-18:2-PA; 2-linoleoyl-1-palmitoyl-sn-glycero-3-phosphate(2-); PA(16:0/18:2(9Z,12Z))

MetaCyc CPD-8265; ChEBI 72860

Formed in:
- H2O [inside] + ATP [inside] + 1-16:0-2-18:2-phosphatidate [inside] => ADP [inside] + Phosphate [inside] + H+ [inside] + 1-16:0-2-18:2-phosphatidate [outside] (rxn18229, EC 3.6.3.1)
- Linoleoyl-CoA + 1-Palmitoylglycerol 3-phosphate <=> CoA + 1-16:0-2-18:2-phosphatidate (rxn50442)
- H2O + N,1-dihexadecanoyl-2-(9Z,12Z-octadecadienoyl)-sn-glycero-3-phosphoethanolamine <=> H+ + Palmidrol + 1-16:0-2-18:2-phosphatidate (rxn52117)
- H2O + N-decanoyl-1-hexadecanoyl-2-(9Z,12Z-octadecadienoyl)-sn-glycero-3-phosphoethanolamine <=> H+ + 1-16:0-2-18:2-phosphatidate + N-decanoyl ethanolamine (rxn52120)
- H2O + N-octanoyl-1-hexadecanoyl-2-(9Z,12Z-octadecadienoyl)-sn-glycero-3-phosphoethanolamine <=> H+ + 1-16:0-2-18:2-phosphatidate + N-octanoyl ethanolamine (rxn52121)
- H2O + N-hexanoyl-1-hexadecanoyl-2-(9Z,12Z-octadecadienoyl)-sn-glycero-3-phosphoethanolamine <=> H+ + 1-16:0-2-18:2-phosphatidate + N-hexanoyl ethanolamine (rxn52122)
- H2O + N-butanoyl-1-hexadecanoyl-2-(9Z,12Z-octadecadienoyl)-sn-glycero-3-phosphoethanolamine <=> H+ + 1-16:0-2-18:2-phosphatidate + N-butanoyl ethanolamine (rxn52123)
Consumed in:
- H2O + 1-16:0-2-18:2-phosphatidate => Phosphate + 1-hexadecanoyl-2-(9Z,12Z-octadecadienoyl)-sn-glycerol (rxn51689)
- 1-Palmitoylglycerophosphocholine + 1-16:0-2-18:2-phosphatidate <=> 1-Palmitoylglycerol 3-phosphate + 1-16:0-2-18:2-phosphatidylcholine (rxn51803)